cis-19-cis-39-C56oyl-ACP (cpd16917) in ModelSEED biochemistry

formula C67H127N2O8PRS, charge -1, mass 1151.0

Formed in:
- 7 NADH + 7 NADPH + 14 H+ + 7 Malonyl-acyl-carrierprotein- + cis-19-cis-39-C42oyl-ACP <=> 7 H2O + 7 NAD + 7 NADP + 7 CO2 + 7 ACP + cis-19-cis-39-C56oyl-ACP (rxn13456)
Consumed in:
- H2O + S-Adenosyl-L-methionine + cis-19-cis-39-C56oyl-ACP <=> S-Adenosyl-homocysteine + H+ + cis-39-C57oyl-ACP (rxn13481)